Bordbar2011_TissueSpecific-Myocyte_MetablicNetwork (BioModels MODEL1111070002): genome-scale metabolic model of Homo sapiens
Publication: PMID 22041191
This model is from the article:
A multi-tissue type genome-scale metabolic network for analysis of whole-body systems physiology.
Bordbar A, Feist AM, Usaite-Black R, Woodcock J, Palsson BO, Famili I. BMC Syst Biol. 2011 Oct 31;5(1):180. 22041191 ,
Genome-scale metabolic reconstructions provide a biologically meaningful mechanis tic basis for the genotype-phenotype relationship. The global human metabolic net work, termed Recon 1, has recently been reconstructed allowing the systems analys is of human metabolic physiology and pathology. Utilizing high-throughput data, R econ 1 has recently been tailored to different cells and tissues, including the l iver, kidney, brain, and alveolar macrophage. These models have shown utility in the study of systems medicine. However, no integrated analysis between human tiss ues has been done. RESULTS:
To describe tissue-specific functions, Recon 1 was tailored to describe metabolis m in three human cells: adipocytes, hepatocytes, and myocytes. These cell-specifi c networks were manually curated and validated based on known cellular metabolic functions. To study intercellular interactions, a novel multi-tissue type modelin g approach was developed to integrate the metabolic functions for the three cell types, and subsequently used to simulate known integrated metabolic cycles. In ad dition, the multi-tissue model was used to study diabetes: a pathology with syste mic properties. High-throughput data was integrated with the network to determine differential metabolic activity between obese and type II obese gastric bypass p atients in a whole-body context. CONCLUSION:
The multi-tissue type modeling approach presented provides a platform to study in tegrated metabolic states. As more cell and tissue-specific models are released, it is critical to develop a framework in which to study their interdependencies.

The model has 734 reactions, 691 metabolites and 979 genes. Metabolites by compartment: cytoplasm 324, mitochondrion 160, blood 76, extrasystem 76, endoplasmic_reticulum 39, peroxisome 16.

Subsystems (reactions, genes):
- Transport, Extracellular: 74, 100
- Transport, Mitochondrial: 68, 23
- Exchange and demand reactions: 43, 0
- Reactions with no subsystem: 36, 9
- Cholesterol Metabolism: 32, 34
- Pyrimidine Metabolism: 32, 41
- Carnitine Shuttle: 32, 9
- Fatty Acid Biosynthesis: 31, 18
- Fatty Acid Degradation: 24, 27
- Phospholipid Metabolism: 23, 73
- Purine Metabolism: 23, 42
- Glycolysis/Gluconeogenesis: 20, 53
- Pentose Phosphate Pathway: 17, 16
- Citric Acid Cycle: 13, 29
- Arginine Metabolism: 12, 20
- Folate Metabolism: 12, 6
- Valine degradation: 11, 15
- Glycine and Serine Metabolism: 11, 13
- Transport, Endoplasmic Reticular: 10, 1
- Anaplerotic reactions: 10, 14
- Tryptophan metabolism: 9, 8
- Lysine Degradation: 8, 17
- Glutamate Metabolism: 8, 12
- Leucine degradation: 8, 16
- Heme Biosynthesis: 8, 17
- Cysteine Metabolism: 8, 8
- Isoleucine degradation: 7, 14
- Nucleotides: 7, 89
- Fructose and Mannose Metabolism: 7, 14
- Creatine Biosynthesis: 7, 11
- Glutathione Metabolism: 6, 8
- Transport, Peroxisomal: 6, 3
- Oxidative Phosphorylation: 6, 125
- CoA Biosynthesis: 6, 15
- Tyrosine metabolism: 6, 10
- Threonine Degradation: 5, 2
- Aspartate Degradation: 5, 9
- Sphingomyelin: 5, 24
- Contraction: 5, 0
- Methionine Metabolism: 4, 9
- Other: 4, 2
- ROS Detoxification: 4, 4
- Tetrahydrobiopterin: 4, 5
- Glycogen Metabolism: 4, 12
- Pyruvate Metabolism: 4, 16
- Proline Metabolism: 4, 6
- Arginine and Proline Metabolism: 3, 3
- Purine Nucleotide Cycle: 3, 11
- Glycerophospholipid Metabolism: 3, 5
- Histidine Degradation: 3, 4
- Phenylalanine metabolism: 3, 3
- Pyrimidine Catabolism: 3, 3
- Sphingolipid Metabolism: 2, 3
- Ketone Body Utilization: 2, 6
- Glycolysis/ Gluconeogeneis: 2, 3
- Glutamate metabolism: 2, 4
- Propanoate Metabolism: 2, 2
- Glycine, Serine, and Threonine Metabolism: 1, 1
- Fatty Acid Metabolism: 1, 6
- Butanoate Metabolism: 1, 1
- Energy Metabolism: 1, 5
- Asparagine Metabolism: 1, 2
- Asparagine metabolism: 1, 3
- Carnitine shuttle: 1, 1
- Fatty acid activation: 1, 10
- Fatty Acid Synthesis: 1, 10
- Glutamine Metabolism: 1, 0
- Miscellaneous: 1, 11
- Histidine Metabolism: 1, 1
- Cholesterol Biosynthesis: 1, 2
- Phospholipid Biosynthesis: 1, 1
- Serine metabolism: 1, 1
- Triglycerol Degradation: 1, 1
- Triglycerol Synthesis: 1, 3

Biomass reaction Biomass Demand, Human Hepatocyte (biosynthesis GAM): 8e-06 1,2-Diacylglycerol, human hepatocyte + 0.5441 L-Alanine + 0.2995 L-Arginine + 0.2838 L-Asparagine + 0.3023 L-Aspartate + 26.4397 ATP + 1.6e-05 Cholesterol ester, hepatocyte + 0.03078 Cholesterol + 1e-06 cardiolipin, hepatocyte + 0.03444 CTP + 0.1332 L-Cysteine + 0.008488 dATP + 0.005659 dCTP + 0.005659 dGTP + 0.008488 dTTP + 8.5e-05 Average fatty acid, human hepatocyte + 0.3586 L-Glutamine + 0.3832 L-Glutamate + 0.6217 Glycine + 0.9399 Glycogen C6H10O5 + 0.03903 GTP + 20.3289 H2O + 0.1327 L-Histidine + 0.2778 L-Isoleucine + 0.5186 L-Leucine + 0.4557 L-Lysine + 0.1031 L-Methionine + 2.1e-05 Phosphatidate, Hepatocyte + 3e-05 Phosphatidylcholine, human hepatocyte + 2.8e-05 Phosphatidylethanolamine, human hepatocyte + 0.1863 L-Phenylalanine + 6e-06 phosphatidyl-1D-myo-inositol, human hepatocyte + 0.2967 L-Proline + 9e-06 Phosphatidylserine, human hepatocyte + 0.3292 L-Serine + 6e-06 Sphingomyelin, hepatocyte + 0.3292 L-Threonine + 2.1e-05 triglyceride, hepatocyte + 0.03431 L-Tryptophan + 0.1352 L-Tyrosine + 0.02067 UTP + 0.3649 L-Valine => 26.4191 ADP + 26.4191 H+ + 26.4191 Phosphate + 0.1431 Diphosphate

Biomass reaction Biomass Demand, Human Myocyte (biosynthetic GAM): 0.683 L-Alanine + 0.3415 L-Arginine + 0.4326 L-Asparagine + 0.4326 L-Aspartate + 34.8281 ATP + 3e-06 Cholesterol ester, myocyte + 0.003572 Cholesterol + 1e-06 cardiolipin, myocyte + 0.0157 CTP + 0.1606 L-Cysteine + 0.00524 dATP + 0.003958 dCTP + 0.00405 dGTP + 0.005351 dTTP + 0.5379 L-Glutamine + 0.5379 L-Glutamate + 0.7627 Glycine + 0.14703 Glycogen C6H10O5 + 0.01596 GTP + 26.7763 H2O + 0.1935 L-Histidine + 0.3358 L-Isoleucine + 0.6603 L-Leucine + 0.6375 L-Lysine + 0.1423 L-Methionine + 7e-06 phosphatidylcholine, human myocyte + 4e-06 phosphatidylethanolamine, human myocyte + 0.2561 L-Phenylalanine + 1e-06 phosphatidyl-1D-myo-inositol, human myocyte + 0.4155 L-Proline + 1e-06 Phosphatidylserine, human myocyte + 0.3984 L-Serine + 1e-06 Sphingomyeline, human myocyte + 0.4269 L-Threonine + 6.9e-05 Triglyceride, Human Myocyte + 0.043 L-Tryptophan + 0.1651 L-Tyrosine + 0.009982 UTP + 0.4781 L-Valine => 34.8178 ADP + 34.8178 H+ + 34.8178 Phosphate + 0.0705 Diphosphate